Apigenin
Mus musculus, Comparative Toxicogenomics Database, MeSH D047310

Apigenin results in increased expression of mRNA:
- Afg3l2, Arhgap29, Bnip3l, Cat, Cdkal1, Eif5b, Erp29, Frmd4a, Gpx1, Kdm3a, Lmbr1l, Lrrc26, Mib1, Neo1, Polr2h, Prpsap1, Ranbp10, Sf3b2, Slain2, Sptbn1, Tecr, Tubb5, Usp48, Zcrb1, Zfp110, Zfp809 (PMID 22359648)
- Fth1, Gpx4 (PMID 35500696)
- Cyp1a1 (PMID 20930378)
- Lep (PMID 18359623)
- Tyr (PMID 21071833)

Apigenin results in decreased expression of mRNA:
- Clca1, Duox1, Gsta4, Hspa1a, Hspa1l, Hspa2, Hspa5, Hspa8, Idh3a, Ltbp1, Pank2, Pkmyt1, Slf2, Sod1, Tfpt, Zfp941, Zfp957 (PMID 22359648)
- Cebpb, Fas, Pparg (PMID 18359623)
- Gli1 (PMID 20395211)
- Mcl1 (PMID 28025107)
- Slc3a2 (PMID 35500696)

Apigenin results in decreased expression of protein:
- Hspa8, Sod1 (PMID 22359648)
- Gli1 (PMID 20395211)
- Hmox1 (PMID 16109301)
- Ptgs2 (PMID 35500696)

Apigenin results in increased expression of protein:
- Fth1, Gpx4 (PMID 35500696)
- Becn1 (PMID 28025107)
- Lep (PMID 18359623)

Apigenin results in increased activity of protein:
- Casp3, Casp9 (PMID 28025107)
- Cat (PMID 22359648)

Apigenin binds to protein:
- Gpx4 (PMID 35500696)

Apigenin affects the expression of mRNA:
- Hspa1b (PMID 22359648)

Interactions in context:
- Apigenin inhibits the reaction [Diethylhexyl Phthalate results in increased expression of ACSL4 mRNA] (PMID 35500696)
- Apigenin inhibits the reaction [Diethylhexyl Phthalate results in increased expression of ACSL4 protein] (PMID 35500696)
- Apigenin binds to and results in increased activity of AHR protein (PMID 14644660)
- Apigenin inhibits the reaction [Tetrachlorodibenzodioxin inhibits the reaction [AHR protein binds to AIP protein]] (PMID 20450880)
- Apigenin inhibits the reaction [Tetrachlorodibenzodioxin promotes the reaction [AHR protein binds to ARNT protein]] (PMID 20450880)
- Apigenin inhibits the reaction [Tetrachlorodibenzodioxin results in increased activity of AHR protein] (PMID 17869316)
- Apigenin inhibits the reaction [Tetrachlorodibenzodioxin results in increased localization of AHR protein] (PMID 20450880)
- Apigenin inhibits the reaction [Brefeldin A results in increased cleavage of ATF6 protein] (PMID 20493918)
- Apigenin inhibits the reaction [Thapsigargin results in increased cleavage of ATF6 protein] (PMID 20493918)
- Apigenin promotes the reaction [Fluorouracil results in increased expression of BECN1 protein] (PMID 28025107)
- Fluorouracil promotes the reaction [Apigenin results in increased expression of BECN1 protein] (PMID 28025107)
- Apigenin inhibits the reaction [Brefeldin A results in increased activity of CASP12 protein] (PMID 20493918)
- Apigenin inhibits the reaction [Thapsigargin results in increased activity of CASP12 protein] (PMID 20493918)
- Apigenin inhibits the reaction [Brefeldin A results in increased activity of CASP3 protein] (PMID 20493918)
- Apigenin inhibits the reaction [Methotrexate results in increased expression of CASP3 protein] (PMID 33845614)
- Apigenin inhibits the reaction [Thapsigargin results in increased activity of CASP3 protein] (PMID 20493918)
- Apigenin promotes the reaction [Fluorouracil results in increased activity of CASP3 protein] (PMID 28025107)
- Fluorouracil promotes the reaction [Apigenin results in increased activity of CASP3 protein] (PMID 28025107)
- Apigenin promotes the reaction [Fluorouracil results in increased activity of CASP9 protein] (PMID 28025107)
- Fluorouracil promotes the reaction [Apigenin results in increased activity of CASP9 protein] (PMID 28025107)
- Apigenin inhibits the reaction [Methotrexate results in decreased activity of CAT protein] (PMID 33845614)
- Apigenin inhibits the reaction [Methotrexate results in increased expression of CRP protein] (PMID 33845614)
- Apigenin inhibits the reaction [Methotrexate results in increased expression of CSF3 protein] (PMID 33845614)
- Apigenin affects the reaction [beta-Naphthoflavone results in increased expression of CYP1A1 mRNA] (PMID 20930378)
- Apigenin promotes the reaction [beta-Naphthoflavone results in increased activity of CYP1A1 protein] (PMID 20930378)
- Apigenin affects the reaction [beta-Naphthoflavone results in increased expression of CYP1B1 mRNA] (PMID 20930378)
- Apigenin inhibits the reaction [Alcohols results in increased expression of CYP2E1 protein] (PMID 28803762)
- Apigenin inhibits the reaction [Brefeldin A results in increased expression of DDIT3 protein] (PMID 20493918)
- Apigenin inhibits the reaction [Thapsigargin results in increased expression of DDIT3 protein] (PMID 20493918)
- Apigenin inhibits the reaction [Alcohols results in increased expression of DGAT1 protein] (PMID 28803762)
- Apigenin inhibits the reaction [Brefeldin A results in increased phosphorylation of ERN1 protein] (PMID 20493918)
- Apigenin inhibits the reaction [Thapsigargin results in increased phosphorylation of ERN1 protein] (PMID 20493918)
- Apigenin inhibits the reaction [Alcohols results in increased expression of FASN protein] (PMID 28803762)
- Apigenin inhibits the reaction [Diethylhexyl Phthalate results in decreased expression of FTH1 mRNA] (PMID 35500696)
- Apigenin inhibits the reaction [Diethylhexyl Phthalate results in decreased expression of FTH1 protein] (PMID 35500696)
- Apigenin inhibits the reaction [Diethylhexyl Phthalate results in decreased expression of FTL mRNA] (PMID 35500696)
- Apigenin inhibits the reaction [Ovalbumin results in increased expression of GATA3 mRNA] (PMID 36350155)
- Apigenin inhibits the reaction [Ovalbumin results in increased expression of GATA3 protein] (PMID 36350155)
- Apigenin inhibits the reaction [Methotrexate results in increased activity of GPT protein] (PMID 33845614)
- Apigenin inhibits the reaction [Diethylhexyl Phthalate results in decreased expression of GPX4 mRNA] (PMID 35500696)
- Apigenin inhibits the reaction [Diethylhexyl Phthalate results in decreased expression of GPX4 protein] (PMID 35500696)
- Apigenin inhibits the reaction [Alcohols results in decreased expression of GSR protein] (PMID 28803762)
- Apigenin inhibits the reaction [Ovalbumin results in increased secretion of HEXA protein] (PMID 36350155)
- Apigenin inhibits the reaction [Hemin results in increased activity of HMOX1 protein] (PMID 16109301)
- Apigenin inhibits the reaction [Hemin results in increased expression of HMOX1 mRNA] (PMID 16109301)
- Apigenin inhibits the reaction [Hemin results in increased expression of HMOX1 protein] (PMID 16109301)
- Apigenin inhibits the reaction [Brefeldin A results in increased expression of HSP90B1 protein] (PMID 20493918)
- Apigenin inhibits the reaction [Thapsigargin results in increased expression of HSP90B1 protein] (PMID 20493918)
- Apigenin inhibits the reaction [Brefeldin A results in increased expression of HSPA5 protein] (PMID 20493918)
- Apigenin inhibits the reaction [Thapsigargin results in increased expression of HSPA5 protein] (PMID 20493918)
- Apigenin inhibits the reaction [Ovalbumin results in decreased secretion of IFNG protein] (PMID 36350155)
- Apigenin inhibits the reaction [Ovalbumin results in increased phosphorylation of IKBKB protein] (PMID 36350155)
- Apigenin inhibits the reaction [Lipopolysaccharides results in increased expression of IL10 mRNA] (PMID 16934226)
- Apigenin inhibits the reaction [Ovalbumin results in increased secretion of IL13 protein] (PMID 36350155)
- Apigenin inhibits the reaction [lipopolysaccharide, Escherichia coli O111 B4 results in increased expression of IL1B mRNA] (PMID 15985724)
- Apigenin inhibits the reaction [Ovalbumin results in increased secretion of IL4 protein] (PMID 36350155)
- Apigenin inhibits the reaction [Ovalbumin results in increased secretion of IL5 protein] (PMID 36350155)
- Apigenin inhibits the reaction [INS1 protein affects the localization of SLC2A4 protein] (PMID 18591783)
- Apigenin inhibits the reaction [INS1 protein results in increased uptake of Deoxyglucose] (PMID 18591783)
- Apigenin inhibits the reaction [Diethylhexyl Phthalate results in increased expression of LPCAT3 mRNA] (PMID 35500696)
- Apigenin promotes the reaction [Fluorouracil results in decreased expression of MCL1 mRNA] (PMID 28025107)
- Fluorouracil promotes the reaction [Apigenin results in decreased expression of MCL1 mRNA] (PMID 28025107)
- Apigenin inhibits the reaction [Ovalbumin results in increased expression of MYD88 protein] (PMID 36350155)
- Apigenin inhibits the reaction [Lipopolysaccharides results in increased phosphorylation of NFKBIA protein] (PMID 16934226)
- Apigenin inhibits the reaction [Ovalbumin results in increased phosphorylation of NFKBIA protein] (PMID 36350155)
- Apigenin inhibits the reaction [Lipopolysaccharides results in increased expression of NOS2 mRNA] (PMID 11343698)
- Apigenin inhibits the reaction [Lipopolysaccharides results in increased expression of NOS2 protein] (PMID 12512693, 16934226)
- Apigenin inhibits the reaction [Methotrexate results in increased expression of NOS2 protein] (PMID 33845614)
- PPARG protein affects the reaction [Apigenin inhibits the reaction [Lipopolysaccharides results in increased expression of NOS2 mRNA]] (PMID 11343698)
- Apigenin binds to and results in increased activity of NR1I2 protein (PMID 33049310)
- Apigenin inhibits the reaction [Brefeldin A results in increased cleavage of PARP1 protein] (PMID 20493918)
- Apigenin inhibits the reaction [Cyclosporine results in increased cleavage of PARP1 protein] (PMID 22155090)
- Apigenin inhibits the reaction [Thapsigargin results in increased cleavage of PARP1 protein] (PMID 20493918)
- Apigenin inhibits the reaction [Alcohols results in decreased expression of PPARA protein] (PMID 28803762)
- Apigenin binds to and results in increased activity of PPARG protein (PMID 11343698, 33049310)
- PPARG protein affects the reaction [Apigenin inhibits the reaction [Lipopolysaccharides results in increased expression of PTGS2 mRNA]] (PMID 11343698)
- Apigenin inhibits the reaction [Diethylhexyl Phthalate results in increased expression of PTGS2 mRNA] (PMID 35500696)
- Apigenin inhibits the reaction [Diethylhexyl Phthalate results in increased expression of PTGS2 protein] (PMID 35500696)
- Apigenin inhibits the reaction [Lipopolysaccharides results in increased expression of PTGS2 mRNA] (PMID 11343698)
- Apigenin inhibits the reaction [Alcohols results in increased expression of RELA protein] (PMID 28803762)
- Apigenin inhibits the reaction [Ovalbumin results in increased secretion of RNASE3 protein] (PMID 36350155)
- Apigenin inhibits the reaction [Diethylhexyl Phthalate results in decreased expression of SLC3A2 mRNA] (PMID 35500696)
- Apigenin inhibits the reaction [Diethylhexyl Phthalate results in decreased expression of SLC7A11 mRNA] (PMID 35500696)
- Apigenin inhibits the reaction [Methotrexate results in decreased activity of SOD1 protein] (PMID 33845614)
- Apigenin inhibits the reaction [Alcohols results in increased expression of SREBF1 protein] (PMID 28803762)
- Apigenin inhibits the reaction [Ovalbumin results in decreased expression of TBX21 mRNA] (PMID 36350155)
- Apigenin inhibits the reaction [Ovalbumin results in decreased expression of TBX21 protein] (PMID 36350155)
- Apigenin inhibits the reaction [Diethylhexyl Phthalate results in increased expression of TFRC protein] (PMID 35500696)
- Apigenin inhibits the reaction [Ovalbumin results in increased expression of TLR4 protein] (PMID 36350155)
- Apigenin inhibits the reaction [Alcohols results in increased expression of TNF protein] (PMID 28803762)
- Apigenin inhibits the reaction [lipopolysaccharide, Escherichia coli O111 B4 results in increased expression of TNF mRNA] (PMID 15985724)
- Apigenin inhibits the reaction [Ovalbumin results in increased expression of TRAF6 protein] (PMID 36350155)

Effects on cell and tissue processes:
- [[Polylactic Acid-Polyglycolic Acid Copolymer co-treated with Apigenin] results in increased reactive oxygen species metabolic process] which results in increased apoptotic mitochondrial changes, in Skin (PMID 24120900)
- Apigenin inhibits the reaction [Brefeldin A results in increased apoptotic process], in Hippocampus, Neurons, Cell Line (PMID 20493918)
- Apigenin inhibits the reaction [Thapsigargin results in increased apoptotic process], in Hippocampus, Neurons, Cell Line (PMID 20493918)
- Apigenin results in increased apoptotic process, in Microglia, Cell Line (PMID 15670648)
- Apigenin inhibits the reaction [Formaldehyde results in increased behavioral response to formalin induced pain] (PMID 28422384)
- Apigenin results in decreased cell cycle, in Microglia, Cell Line (PMID 15670648)
- Apigenin results in increased cell migration, in Colon, Epithelial Cells (PMID 15231453)
- ilomastat inhibits the reaction [Apigenin results in increased cell migration], in Colon, Epithelial Cells (PMID 15231453)
- Apigenin inhibits the reaction [[Methotrexate affects creatinine metabolic process] which results in increased abundance of Creatinine], in Serum (PMID 33845614)
- Apigenin inhibits the reaction [[Methotrexate results in increased detection of oxidative stress] which results in decreased abundance of Glutathione], in Erythrocytes (PMID 33845614)
- Apigenin inhibits the reaction [[Methotrexate results in increased detection of oxidative stress] which results in decreased abundance of Glutathione], in Liver (PMID 33845614)
- Apigenin inhibits the reaction [[Methotrexate results in increased detection of oxidative stress] which results in decreased abundance of Glutathione], in Kidney (PMID 33845614)
- Apigenin inhibits the reaction [[Methotrexate results in increased detection of oxidative stress] which results in decreased glutathione peroxidase activity], in Erythrocytes (PMID 33845614)
- Apigenin inhibits the reaction [[Methotrexate results in increased detection of oxidative stress] which results in increased abundance of Malondialdehyde], in Erythrocytes (PMID 33845614)
- Apigenin inhibits the reaction [[Methotrexate results in increased detection of oxidative stress] which results in increased abundance of Malondialdehyde], in Liver (PMID 33845614)
- Apigenin inhibits the reaction [[Methotrexate results in increased detection of oxidative stress] which results in increased abundance of Malondialdehyde], in Kidney (PMID 33845614)
- Apigenin inhibits the reaction [Ovalbumin results in increased eosinophil extravasation], in Nasal Mucosa (PMID 36350155)
- Apigenin inhibits the reaction [INS protein results in increased establishment of protein localization to plasma membrane], in 3T3-L1 Cells (PMID 30591588)
- Apigenin inhibits the reaction [[INS protein results in increased establishment of protein localization to plasma membrane] which affects the localization of SLC2A4 protein], in 3T3-L1 Cells (PMID 30591588)
- Apigenin inhibits the reaction [Alcohols results in decreased glutathione biosynthetic process], in Liver (PMID 28803762)
- Apigenin inhibits the reaction [Diethylhexyl Phthalate results in increased glutathione metabolic process], in Liver, Hepatocytes, Cell Line (PMID 35500696)
- Apigenin inhibits the reaction [[Diethylhexyl Phthalate results in increased glutathione metabolic process] which results in increased oxidation of Glutathione], in Liver, Hepatocytes, Cell Line (PMID 35500696)
- Apigenin inhibits the reaction [Methotrexate results in decreased glutathione peroxidase activity], in Erythrocytes (PMID 33845614)
- Apigenin inhibits the reaction [Methotrexate results in decreased glutathione peroxidase activity], in Liver (PMID 33845614)
- Apigenin inhibits the reaction [Methotrexate results in decreased glutathione peroxidase activity], in Kidney (PMID 33845614)
- Apigenin results in decreased glutathione peroxidase activity (PMID 28025107)
- [Fluorouracil co-treated with Apigenin] results in decreased glutathione peroxidase activity (PMID 28025107)
- Apigenin inhibits the reaction [Ovalbumin results in increased histamine secretion involved in inflammatory response], in Serum (PMID 36350155)
- Apigenin inhibits the reaction [Ovalbumin results in increased immunoglobulin production involved in immunoglobulin-mediated immune response], in Serum (PMID 36350155)
- Apigenin inhibits the reaction [Diethylhexyl Phthalate results in decreased iron ion homeostasis], in Liver, Hepatocytes, Cell Line (PMID 35500696)
- Apigenin inhibits the reaction [[Diethylhexyl Phthalate results in decreased iron ion homeostasis] which results in increased abundance of Ferrous Compounds], in Liver, Hepatocytes, Cell Line (PMID 35500696)
- Apigenin promotes the reaction [Fluorouracil results in increased JUN kinase activity] (PMID 28025107)
- Apigenin results in increased JUN kinase activity (PMID 28025107)
- Fluorouracil promotes the reaction [Apigenin results in increased JUN kinase activity] (PMID 28025107)
- Apigenin inhibits the reaction [Methotrexate results in increased L-aspartate:2-oxoglutarate aminotransferase activity], in Serum (PMID 33845614)
- Apigenin inhibits the reaction [Alcohols results in increased lipid catabolic process], in Liver (PMID 28803762)
- Apigenin results in increased lipid catabolic process (PMID 28025107)
- [Fluorouracil co-treated with Apigenin] results in increased lipid catabolic process (PMID 28025107)
- Apigenin inhibits the reaction [Diethylhexyl Phthalate results in increased lipid oxidation], in Liver, Hepatocytes, Cell Line (PMID 35500696)
- Apigenin inhibits the reaction [[Diethylhexyl Phthalate results in increased lipid oxidation] which results in increased abundance of Malondialdehyde], in Liver, Hepatocytes, Cell Line (PMID 35500696)
- [Apigenin results in decreased response to formaldehyde] which results in decreased lipid oxidation, in Foot (PMID 28422384)
- [Apigenin results in decreased response to formaldehyde] which results in decreased lipid oxidation, in Liver (PMID 28422384)
- [[Apigenin results in decreased response to formaldehyde] which results in decreased lipid oxidation] which results in decreased abundance of Malondialdehyde, in Foot (PMID 28422384)
- [[Apigenin results in decreased response to formaldehyde] which results in decreased lipid oxidation] which results in decreased abundance of Malondialdehyde, in Liver (PMID 28422384)
- Apigenin inhibits the reaction [Diethylhexyl Phthalate results in increased negative regulation of cell population proliferation], in Liver, Hepatocytes, Cell Line (PMID 35500696)
- Apigenin results in increased negative regulation of cell population proliferation, in Liver, Hepatocytes, Cell Line (PMID 35500696)
- Apigenin inhibits the reaction [Diethylhexyl Phthalate results in increased negative regulation of superoxide dismutase activity], in Liver, Hepatocytes, Cell Line (PMID 35500696)
- Apigenin inhibits the reaction [[Lipopolysaccharides affects nitric oxide metabolic process] which results in increased abundance of Nitric Oxide], in RAW 264.7 Cells (PMID 37390879)
- [Apigenin results in decreased response to formaldehyde] which results in decreased positive regulation of apoptotic process, in Foot (PMID 28422384)
- Apigenin inhibits the reaction [Formaldehyde results in increased positive regulation of cellular extravasation], in Foot (PMID 28422384)
- Apigenin inhibits the reaction [Formaldehyde results in increased positive regulation of cellular extravasation], in Liver (PMID 28422384)
- Apigenin inhibits the reaction [Diethylhexyl Phthalate results in increased positive regulation of ferroptosis], in Liver, Hepatocytes, Cell Line (PMID 35500696)
- Apigenin inhibits the reaction [Uric Acid results in increased positive regulation of monocyte extravasation], in Ascitic Fluid (PMID 29960001)
- Apigenin inhibits the reaction [Uric Acid results in increased positive regulation of neutrophil extravasation], in Ascitic Fluid (PMID 29960001)
- Apigenin inhibits the reaction [[Ovalbumin results in increased positive regulation of protein localization to nucleus] which affects the localization of RELA protein], in Nasal Mucosa (PMID 36350155)
- Apigenin inhibits the reaction [Diethylhexyl Phthalate results in increased positive regulation of reactive oxygen species biosynthetic process], in Liver, Hepatocytes, Cell Line (PMID 35500696)
- [Apigenin results in decreased response to formaldehyde] which results in increased positive regulation of superoxide dismutase activity, in Foot (PMID 28422384)
- [Apigenin results in decreased response to formaldehyde] which results in increased positive regulation of superoxide dismutase activity, in Liver (PMID 28422384)
- [Polylactic Acid-Polyglycolic Acid Copolymer co-treated with Apigenin] results in increased reactive oxygen species metabolic process, in Skin (PMID 24120900)
- Apigenin inhibits the reaction [Brefeldin A results in decreased regulation of mitochondrial membrane potential], in Hippocampus, Neurons, Cell Line (PMID 20493918)
- Apigenin inhibits the reaction [Thapsigargin results in decreased regulation of mitochondrial membrane potential], in Hippocampus, Neurons, Cell Line (PMID 20493918)
- Apigenin results in decreased response to formaldehyde, in Foot (PMID 28422384)
- Apigenin results in decreased response to formaldehyde, in Liver (PMID 28422384)
- [Apigenin results in decreased response to formaldehyde] which results in decreased activity of SORD protein, in Liver, Subcellular Fractions (PMID 28422384)
- [Apigenin results in decreased response to formaldehyde] which results in decreased expression of CASP3 protein, in Foot (PMID 28422384)
- Apigenin inhibits the reaction [Brefeldin A results in increased response to oxidative stress], in Hippocampus, Neurons, Cell Line (PMID 20493918)
- Apigenin inhibits the reaction [Thapsigargin results in increased response to oxidative stress], in Hippocampus, Neurons, Cell Line (PMID 20493918)
- Apigenin inhibits the reaction [Ovalbumin results in decreased T-helper 1 cell lineage commitment], in Nasal Mucosa (PMID 36350155)
- Apigenin inhibits the reaction [Ovalbumin results in increased T-helper 2 cell lineage commitment], in Nasal Mucosa (PMID 36350155)
